CR2: pathway-derived functional interactions
Reactome functional interaction network. Organism: Homo sapiens.

- CR2 is functionally linked, without direction, to [same complex, shared input] C3, CD19, CD81.